iSbBS512_1146: Methylglyoxal Metabolism
Organism: Shigella boydii CDC 3083-94
9 reactions and 8 genes.

1. Aminoacetone:oxygen oxidoreductase(deaminating)(flavin-containing), EC 1.4.3.4, 1.4.3.21, 1.4.3.6
   Aminoacetone + H2O + O2 → Hydrogen peroxide + Methylglyoxal + Ammonium  (cytosol)

2. Aldose reductase (methylglyoxal), EC 1.1.1.-
   H+ + Methylglyoxal + Nicotinamide adenine dinucleotide phosphate - reduced → Acetol cytosol + Nicotinamide adenine dinucleotide phosphate  (cytosol)
   Genes: dkgA or dkgB or SbBS512_E2029 or SbBS512_E3430

3. Glyoxalase III, EC 4.2.1.130
   H2O + Methylglyoxal → H+ + D-Lactate  (cytosol)

4. D-Lactaldehyde:NAD+ 1-oxidoreductase, EC 1.1.1.79, 1.1.1.78
   H+ + Methylglyoxal + Nicotinamide adenine dinucleotide - reduced → D-Lactaldehyde + Nicotinamide adenine dinucleotide  (cytosol)
   Genes: gldA

5. Lacaldehyde reductase (R-propane-1,2-diol forming), EC 1.1.1.77
   H+ + D-Lactaldehyde + Nicotinamide adenine dinucleotide - reduced ⇌ (R)-Propane-1,2-diol + Nicotinamide adenine dinucleotide  (cytosol)

6. L-Lactaldehyde:NADP+ 1-oxidoreductase, EC 1.1.1.283, 1.2.1.49
   H+ + Methylglyoxal + Nicotinamide adenine dinucleotide phosphate - reduced → L-Lactaldehyde + Nicotinamide adenine dinucleotide phosphate  (cytosol)

7. Lactoylglutathione lyase, EC 4.4.1.5
   Reduced glutathione + Methylglyoxal → (R)-S-Lactoylglutathione  (cytosol)
   Genes: gloA

8. Hydroxyacylglutathione hydrolase, EC 3.1.2.6
   H2O + (R)-S-Lactoylglutathione → Reduced glutathione + H+ + D-Lactate  (cytosol)
   Genes: gloB

9. Methylglyoxal synthase, EC 4.2.3.3
   Dihydroxyacetone phosphate → Methylglyoxal + Phosphate  (cytosol)
   Genes: mgsA